Anileridine Action Pathway
Source: PathBank, through Pathway Commons. Organism: Homo sapiens.
Genes (36): ABCC8, ALG10B, ATP1A1, ATP1A2, ATP1A3, ATP1A4, ATP1B1, ATP1B2, ATP1B3, CACNA1A, CACNA1C, CACNA1G, CACNA1H, CACNA2D2, CACNB1, CHRNA4, CHRNB2, FXYD2, GRIN1, GRIN2A, GRIN3A, KCND2, KCNE2, KCNH2, KCNIP2, KCNQ2, KCNQ3, KCNQ4, KCNQ5, ORAI1, SCN10A, SCN1B, SCN5A, SNTA1, SNTB1, SNTB2
Small molecules (3): calcium(2+); potassium(1+); sodium(1+)
Pathway Commons derived these pairs by rule from the database's reactions. Any PMIDs belong to those reactions, and may not test the pair.

Binary relations derived from the pathway's reactions:
- Each of ABCC8, KCND2, KCNE2, KCNH2, KCNIP2 catalyses a step that precedes the step catalysed by ATP1A1, ATP1A2, ATP1A3, ATP1A4, ATP1B1, ATP1B2, ATP1B3, FXYD2 [PMID 2430951, 2477373, 2559024, 2838329, 8798450, 8918259 and 64 more].
- ALG10B catalyses a step that precedes the step catalysed by ATP1A1, ATP1A2, ATP1A3, ATP1A4, ATP1B1, ATP1B2, ATP1B3, FXYD2.
- Each of ATP1A1, ATP1A2, ATP1A3, ATP1A4, ATP1B1, ATP1B2, ATP1B3, FXYD2 catalyses a step that precedes the step catalysed by CHRNA4, CHRNB2, SCN10A, SCN1B, SCN5A [PMID 1309946, 1325650, 2430951, 2477373, 2559024, 2838329 and 51 more]; SNTA1, SNTB1, SNTB2.
- Each of CHRNA4, CHRNB2 catalyses a step that precedes the step catalysed by ATP1A1, ATP1A2, ATP1A3, ATP1A4, ATP1B1, ATP1B2, ATP1B3, FXYD2 [PMID 1309946, 1325650, 2430951, 2477373, 2559024, 2838329 and 51 more].
- Each of ABCC8, KCND2, KCNE2, KCNH2, KCNIP2 controls transport of the chemical potassium(1+) [PMID 9023774, 9230439, 9452476, 9831708, 10025409, 10219239 and 51 more].
- ALG10B controls transport of the chemical potassium(1+).
- Each of CACNA1A, CACNB1, GRIN1, GRIN2A, ORAI1 controls transport of the chemical calcium(2+) [PMID 1309948, 2457808, 2844759, 5961668, 6218823, 8107964 and 49 more].
- Each of CACNA1C, CACNA2D2 controls transport of the chemical calcium(2+) [PMID 1309948, 2457808, 2844759, 5961668, 6218823, 7641683 and 63 more].
- Each of CACNA1G, CACNA1H, GRIN3A, KCNQ2, KCNQ3, KCNQ4, KCNQ5 controls transport of the chemical calcium(2+).
- Each of CHRNA4, CHRNB2 controls transport of the chemical sodium(1+) [PMID 1309946, 1325650, 7720699, 8626462, 8987816, 9037075 and 38 more]; potassium(1+); calcium(2+) [PMID 1309948, 2457808, 2844759, 5961668, 6218823, 8107964 and 49 more].
- Each of SCN10A, SCN1B, SCN5A controls transport of the chemical sodium(1+) [PMID 1309946, 1325650, 7720699, 8626462, 8987816, 9037075 and 38 more].
- Each of SNTA1, SNTB1, SNTB2 controls transport of the chemical sodium(1+).
- Found in complexes with one another: ATP1A1, ATP1A2, ATP1A3, ATP1A4, ATP1B1, ATP1B2, ATP1B3, FXYD2 [PMID 14681455, 18075585, 19542013, 21228272, 25772291, 35803952 and 1 more].
- Found in complexes with one another: CACNA1A, CACNA2D2, CACNB1.
- Found in complexes with one another: GRIN1, GRIN2A, GRIN3A [PMID 14681455, 18184566, 19793963, 22246434, 24386575, 25556790 and 1 more].
- Found in complexes with one another: CHRNA4, CHRNB2 [PMID 12202488].
- Found in complexes with one another: KCND2, KCNIP2 [PMID 11747815, 14681455].
- Found in complexes with one another: SCN10A, SCN1B.